ZRG8 (SGD:S000000835)
GO-CAM causal activity model. Organism: Saccharomyces cerevisiae S288C.

Annotated activities:
- ZRG8 acts in fungal-type cell wall organization [PMID 15972461]
- ZRG8 has no recorded molecular function [GO_REF:0000015]
Other statements:
- ZRG8 (located in cellular bud neck) [PMID 15972461]
- ZRG8 (located in cellular bud) [PMID 15972461]
- ZRG8 (located in cytoplasm) [PMID 14562095]
- ZRG8 (located in mating projection tip) [PMID 15972461]
- ZRG8 (located in mitochondrion) [PMID 16823961]